ammonium metavanadate
Mus musculus, Comparative Toxicogenomics Database, MeSH C101036

Ammonium metavanadate results in increased expression of mRNA:
- Gsta1, Nqo1 (PMID 22611038)

Ammonium metavanadate results in increased expression of protein:
- Il6, Mt1 (PMID 16987576)

Ammonium metavanadate results in decreased expression of protein:
- Cyp1b1 (PMID 22611038)

Interactions in context:
- ammonium metavanadate affects the reaction [Tetrachlorodibenzodioxin results in increased expression of CYP1A1 mRNA] (PMID 22611038)
- ammonium metavanadate inhibits the reaction [Tetrachlorodibenzodioxin results in increased expression of CYP1A2 mRNA] (PMID 22611038)
- ammonium metavanadate affects the reaction [Tetrachlorodibenzodioxin results in increased expression of CYP1B1 mRNA] (PMID 22611038)
- ammonium metavanadate affects the reaction [Tetrachlorodibenzodioxin results in increased expression of CYP1B1 protein] (PMID 22611038)
- ammonium metavanadate promotes the reaction [Tetrachlorodibenzodioxin results in increased expression of GSTA1 mRNA] (PMID 22611038)
- ammonium metavanadate promotes the reaction [Tetrachlorodibenzodioxin results in increased expression of GSTA1 protein] (PMID 22611038)
- IL6 protein promotes the reaction [ammonium metavanadate results in increased expression of MT1 protein] (PMID 16987576)
- ammonium metavanadate affects the reaction [Tetrachlorodibenzodioxin results in increased expression of NQO1 mRNA] (PMID 22611038)
- ammonium metavanadate promotes the reaction [Tetrachlorodibenzodioxin results in increased expression of NQO1 protein] (PMID 22611038)
